Lesiczka2024 - Genome-scale metabolic model of Rickettsia helvetica (BioModels MODEL2404170002): genome-scale metabolic model of Rickettsia helvetica
Genome-scale metabolic model of Rickettsia helvetica generated with the CarveMe reconstruction tool with accompanying MEMOTE and FROG analysis reports.

The model has 1123 reactions, 851 metabolites and 273 genes. Metabolites by compartment: cytosol 518, periplasm 187, extracellular space 146.
The model assigns no subsystems; reactions are grouped by the KEGG pathway of their KEGG reaction, so a group may be only a fragment of its pathway.

Subsystems (reactions, genes):
- Transport reactions: 399, 87
- Reactions with no subsystem: 340, 98
- Exchange and demand reactions: 142, 0
- Purine metabolism: 29, 24
- Pyrimidine metabolism: 24, 17
- Carbon fixation pathways in prokaryotes: 18, 16
- Fatty acid degradation: 13, 4
- Pyruvate metabolism: 13, 10
- Porphyrin and chlorophyll metabolism: 12, 12
- Butanoate metabolism: 11, 12
- Amino sugar and nucleotide sugar metabolism: 11, 8
- Valine, leucine and isoleucine degradation: 10, 8
- Valine, leucine and isoleucine biosynthesis: 10, 3
- Glyoxylate and dicarboxylate metabolism: 9, 8
- Terpenoid backbone biosynthesis: 9, 4
- Glycine, serine and threonine metabolism: 9, 4
- Alanine, aspartate and glutamate metabolism: 9, 5
- One carbon pool by folate: 9, 5
- Benzoate degradation: 8, 4
- Fatty acid elongation: 8, 1
- Vitamin B6 metabolism: 8, 2
- Cysteine and methionine metabolism: 8, 8
- Propanoate metabolism: 7, 6
- Citrate cycle (TCA cycle): 7, 7
- Folate biosynthesis: 7, 5
- Phenylalanine, tyrosine and tryptophan biosynthesis: 7, 3
- Lysine degradation: 6, 5
- Sulfur metabolism: 6, 1
- Peptidoglycan biosynthesis: 6, 6
- Lysine biosynthesis: 6, 5
- Fructose and mannose metabolism: 6, 4
- Arginine and proline metabolism: 5, 3
- Ubiquinone and other terpenoid-quinone biosynthesis: 5, 4
- Tryptophan metabolism: 4, 3
- Methane metabolism: 4, 4
- Riboflavin metabolism: 4, 0
- Glutathione metabolism: 4, 7
- Carbon fixation in photosynthetic organisms: 4, 4
- D-Glutamine and D-glutamate metabolism: 4, 4
- Nitrogen metabolism: 4, 2
- Glucosinolate biosynthesis: 4, 1
- Tyrosine metabolism: 4, 4
- Fatty acid biosynthesis: 3, 4
- Synthesis and degradation of ketone bodies: 3, 7
- Taurine and hypotaurine metabolism: 3, 3
- Biosynthesis of siderophore group nonribosomal peptides: 3, 1
- Glycerophospholipid metabolism: 3, 1
- Nicotinate and nicotinamide metabolism: 3, 4
- Glycerolipid metabolism: 2, 0
- Phenylalanine metabolism: 2, 3
- D-Alanine metabolism: 2, 2
- Cyanoamino acid metabolism: 2, 2
- Butirosin and neomycin biosynthesis: 2, 0
- Streptomycin biosynthesis: 2, 1
- Novobiocin biosynthesis: 2, 2
- Isoquinoline alkaloid biosynthesis: 2, 2
- Tetracycline biosynthesis: 1, 1
- Aflatoxin biosynthesis: 1, 1
- Aminobenzoate degradation: 1, 0
- Aminoacyl-tRNA biosynthesis: 1, 2
- Polycyclic aromatic hydrocarbon degradation: 1, 1
- Tropane, piperidine and pyridine alkaloid biosynthesis: 1, 2
- Glycolysis / Gluconeogenesis: 1, 1
- Thiamine metabolism: 1, 1
- Galactose metabolism: 1, 2
- Pantothenate and CoA biosynthesis: 1, 1

Biomass reaction Biomass reaction: 0.000223 10-Formyltetrahydrofolate + 0.513689 L-Alanine + 0.000223 S-Adenosyl-L-methionine + 0.295792 L-Arginine + 0.241055 L-Asparagine + 0.241055 L-Aspartate + 54.1248 ATP + 0.005205 Calcium + 0.005205 Chloride + 0.000576 Coenzyme A + 0.0001 Co2+ + 0.133508 CTP + 0.000709 Copper + 0.09158 L-Cysteine + 0.026166 DATP + 0.027017 DCTP + 0.027017 DGTP + 0.026166 DTTP + 0.000223 Flavin adenine dinucleotide oxidized + 0.006715 Fe2+ + 0.007808 Iron (Fe3+) + 0.26316 L-Glutamine + 0.26316 L-Glutamate + 0.612638 Glycine + 0.215096 GTP + 48.6015 H2O + 0.094738 L-Histidine + 0.290529 L-Isoleucine + 0.195193 Potassium + 0.450531 L-Leucine + 0.343161 L-Lysine + 0.153686 L-Methionine + 0.008675 Magnesium + 0.000223 5,10-Methylenetetrahydrofolate + 0.000691 Manganese + 0.0001 Menaquinol 8 + 0.001831 Nicotinamide adenine dinucleotide + 0.000447 Nicotinamide adenine dinucleotide phosphate + 0.185265 L-Phenylalanine + 0.221055 L-Proline + 0.000223 Pyridoxal 5'-phosphate + 0.000223 Riboflavin C17H20N4O6 + 0.215792 L-Serine + 0.004338 Sulfate + 0.000223 5,6,7,8-Tetrahydrofolate + 0.000223 Thiamine diphosphate + 0.253687 L-Threonine + 0.056843 L-Tryptophan + 0.137896 L-Tyrosine + 0.1 Undecaprenyl-diphospho-N-acetylmuramoyl-(N-acetylglucosamine)-L-ala-D-glu-meso-2,6-diaminopimeloyl-D-ala-D-ala + 0.144104 UTP + 0.423162 L-Valine + 0.000341 Zinc => 53.95 ADP + 53.95 H+ + 53.9457 Phosphate + 0.773903 Diphosphate